Curated chemical-gene interactions, Comparative Toxicogenomics Database
Organism: Mus musculus

The compound affects the activity of protein:
- Scn2a, Scn3a, Scn4a, Scn9a (PMID 21887265)
- Gpt (PMID 18418845)

The compound results in decreased activity of protein:
- Ache (PMID 18418845)

Effects on cell and tissue processes:
- the compound results in decreased acid phosphatase activity, in Serum (PMID 18418845)
- the compound results in increased acid phosphatase activity, in Muscle, Skeletal (PMID 18418845)
- the compound results in decreased alkaline phosphatase activity, in Serum (PMID 18418845)
- the compound results in decreased alkaline phosphatase activity, in Muscle, Skeletal (PMID 18418845)
- the compound results in increased apoptotic chromosome condensation, in Liver (PMID 35130762)
- the compound results in decreased glycogen biosynthetic process, in Liver (PMID 18418845)
- the compound results in decreased glycogen biosynthetic process, in Heart Ventricles (PMID 18418845)
- the compound results in decreased glycogen biosynthetic process, in Rectus Abdominis (PMID 18418845)
- the compound results in decreased glycogen biosynthetic process, in Heart Atria (PMID 18418845)
- the compound results in decreased glycogen biosynthetic process, in Muscle, Skeletal (PMID 18418845)
- the compound results in decreased lactate dehydrogenase activity, in Serum (PMID 18418845)
- the compound results in increased lactate dehydrogenase activity, in Muscle, Skeletal (PMID 18418845)
- the compound results in increased leukocyte migration involved in immune response, in Lung (PMID 35130762)
- the compound results in increased necrotic cell death, in Liver (PMID 35130762)
- the compound results in increased vasodilation, in Cerebral Cortex (PMID 35130762)

Compound: Scorpion Venoms (MeSH D012604)
